Schematic representation the regulatory networks of lncRNAs in major biology activities during brain developmental process
The functions of long non-coding RNAs in neural stem cell proliferation and differentiation. Yanfang Zhao, et al. Cell Biosci. 2020;10:74. PMC7260844, F1

Schematic representation the regulatory networks of lncRNAs in major biology activities during brain developmental process. It was depicted in details that lncRNAs contribute to NSCs self-renewal, neurogenesis/neuronal differentiation, neurodevelopmental disorders and gliogenesis major emerging as sponging of miRNAs, crucial regulators in signaling pathway and targeting proximal gene expression

Candidate Homo sapiens genes, from OCR of the figure and alias matching: H19, MEG3, CTNNB1, BMP2, KDM2B, GSK3B, OLIG2, SUZ12, NFIB, NEAT1, LNCPNKY, MALAT1, ZEB2, ZEB1, BDNF-AS, BDNF, SOX2-OT, PAUPAR, UCA1, HES1, HOTAIR
Candidate Mus musculus genes, from OCR of the figure and alias matching: H19, Meg3, Ctnnb1, Bmp2, Kdm2b, Olig2, Suz12, Nfib, Neat1, Malat1, Gm21284, Pt, Zeb2, Zeb1, Apk, Bdnf, Sox2ot, Paupar, Hes1, Hotair
